MRPL1 (SGD:S000002523)
Organism: Saccharomyces cerevisiae S288C
Type: Gene Ontology causal activity model

Annotated activities:
- MRPL1 acts in mitochondrial translation [PMID 12392552]
- MRPL1 has structural constituent of ribosome [PMID 12392552]
Other statements:
- MRPL1 (located in mitochondrion) [PMID 16823961]
- MRPL1 (part of mitochondrial large ribosomal subunit) [PMID 12392552]